Irx5 (Iroquois homeobox 5)
Mus musculus, TRRUST v2

Content: regulatory links found by sentence-based text mining and checked by hand

Targets, direction not stated (1):
- Kcnd2 (potassium voltage-gated channel, Shal-related family, member 2): PMID 23573265
